Activation, AKT
Key event 1299, AOP-Wiki

Level of organisation: Molecular

Part of:
- G protein-coupled estrogen receptor 1 (GPER) signal pathway in the lipid metabolism disrupting effects (AOP 401, as key event)